Grzegorzewski2022 - PBPK model of dextromethorphan (BioModels MODEL2301090002) (part 2 of 2)

Publication: PMID 36353484

Physiologically based pharmacokinetic (PBPK) modeling of the role of CYP2D6 polymorphism for metabolic phenotyping with dextromethorphan
Publication: Physiologically based pharmacokinetic (PBPK) modeling of the role of CYP2D6 polymorphism for metabolic phenotyping with dextromethorphan. | Grzegorzewski Jan, Brandhorst J, Matthias König | Frontiers in pharmacology 2022 , Volume 13 , pages: 1029073 , PubMed ID: 36353484 | Institute for Theoretical Biology, Institute of Biology, Humboldt University, Berlin, Germany. | The cytochrome P450 2D6 (CYP2D6) is a key xenobiotic-metabolizing enzyme involved in the clearance of many drugs. Genetic polymorphisms in CYP2D6 contribute to the large inter-individual variability in drug metabolism and could affect metabolic phenotyping of CYP2D6 probe substances such as dextromethorphan (DXM). To study this question, we (i) established an extensive pharmacokinetics dataset for DXM; and (ii) developed and validated a physiologically based pharmacokinetic (PBPK) model of DXM and its metabolites dextrorphan (DXO) and dextrorphan O-glucuronide (DXO-Glu) based on the data. Drug-gene interactions (DGI) were introduced by accounting for changes in CYP2D6 enzyme kinetics depending on activity score (AS), which in combination with AS for individual polymorphisms allowed us to model CYP2D6 gene variants. Variability in CYP3A4 and CYP2D6 activity was modeled based on in vitro data from human liver microsomes. Model predictions are in very good agreement with pharmacokinetics data for CYP2D6 polymorphisms, CYP2D6 activity as described by the AS system, and CYP2D6 metabolic phenotypes (UM, EM, IM, PM). The model was applied to investigate the genotype-phenotype association and the role of CYP2D6 polymorphisms for metabolic phenotyping using the urinary cumulative metabolic ratio (UCMR), DXM/(DXO + DXO-Glu). The effect of parameters on UCMR was studied via sensitivity analysis. Model predictions indicate very good robustness against the intervention protocol (i.e. application form, dosing amount, dissolution rate, and sampling time) and good robustness against physiological variation. The model is capable of estimating the UCMR dispersion within and across populations depending on activity scores. Moreover, the distribution of UCMR and the risk of genotype-phenotype mismatch could be estimated for populations with known CYP2D6 genotype frequencies. The model can be applied for individual prediction of UCMR and metabolic phenotype based on CYP2D6 genotype. Both, model and database are freely available for reuse.

94. DXM CYP3A4 (DXO formation) (biochemical reaction): dextromethorphan (liver) [li tissue] => dextorphan (liver) [li tissue]
   rate = LI__DXMCYP3A4_Vmax * Vli_tissue * Cli_dxm / (LI__f_DXMCYP3A4_Km * LI__DXMCYP3A4_Km + Cli_dxm)
   This reaction is required for the poor metabolizer phenotype, which have no CYP2D6 activity. A basal low conversion exists independent of CYP2D6 phenotype. 2021-09-08|janekg: CYP mediated conversion of DXM to DXO normally accounting for a low percentage of conversion.
95. DXO UGT (UGT2B15) (biochemical reaction): dextorphan (liver) [li tissue] => dextorphan glucuronide (liver) [li tissue]
   rate = LI__DXOUGT_Vmax * Vli_tissue * Cli_dxo / (LI__DXOUGT_Km + Cli_dxo)
96. absorption dextromethorphan: dextromethorphan (gut lumen) [gut lumen] => dextromethorphan (gut) [gu tissue]
   rate = GU__F_dxm * GU__absorption
97. excretion dextromethorphan: dextromethorphan (gut lumen) [gut lumen] => dextromethorphan (feces) [feces]
   rate = (1 - GU__F_dxm) * GU__absorption
98. DXM CYP3A4 (biochemical reaction): dextromethorphan (gut) [gu tissue] => dextromethorphan metabolite (intestine) [gu tissue]
   rate = GU__DXMCYP3A4_Vmax * GU__DXMCYP3A4_activity * Vgu_tissue * Cgu_dxm / (Cgu_dxm + GU__DXMCYP3A4_Km)
   CYP3A4 mediated conversion of DXM is responsible for the first-pass metabolism of DXM, dextromethorphan (DXM) -[CYP3A4]-> 3-methoxymorphinan (MEM/MM3).First pass can occur in intestine and liver and both enzymes are modeled via the same parameters (Km, Vmax). CYP3A4 inhibition/activation can be implemented by changing the CYP3A4_activity, e.g., grapefruit juice selectively inhibits only the intestinal CYP3A4.

Rules and equations
- dxm_dxo_plasma = Cve_dxm / Cve_dxo
- dxo_total_plasma = Cve_dxo + Cve_dxo_glu
- dxm_dxo_total_plasma = Cve_dxm / (Cve_dxo + Cve_dxo_glu)
- dxo_total_rev = Crev_dxo + Crev_dxo_glu
- dxm_dxo_rev = Crev_dxm / Crev_dxo
- dxm_dxo_total_rev = Crev_dxm / (Crev_dxo + Crev_dxo_glu)
- dxm_dxo_total_fov = Cfov_dxm / (Cfov_dxo + Cfov_dxo_glu)
- dxo_total_fov = Cfov_dxo + Cfov_dxo_glu
- dxm_dxo_fov = Cfov_dxm / Cfov_dxo
- dxm_dxo_urine = Aurine_dxm / Aurine_dxo
- Aurine_dxo_total = Aurine_dxo + Aurine_dxo_glu
- dxm_dxo_total_urine = Aurine_dxm / (Aurine_dxo + Aurine_dxo_glu)
- FVre = 1 - (FVgu + FVki + FVli + FVlu + FVsp + FVpa + FVve + FVar + FVfo)
- FQre = 1 - (FQki + FQh + FQfo)
- BSA = 0.024265 * (BW / 1)^0.5378 * (HEIGHT / 1)^0.3964
- CO = BW * COBW + (HR - HRrest) * COHRI / 60
- QC = CO / 1000 * 60
- Vgu = BW * FVgu
- Vki = BW * FVki
- Vli = BW * FVli
- Vlu = BW * FVlu
- Vsp = BW * FVsp
- Vpa = BW * FVpa
- Vre = BW * FVre
- Vve = BW * FVve - FVve / (FVar + FVve) * BW * Fblood * (1 - FVve - FVar)
- Var = BW * FVar - FVar / (FVar + FVve) * BW * Fblood * (1 - FVve - FVar)
- Vpo = (1 - HCT) * (BW * FVpo - FVpo / (FVar + FVve + FVpo + FVhv + FVkiv + FVrev + FVfov) * BW * Fblood * (1 - (FVar + FVve + FVpo + FVhv + FVkiv + FVrev + FVfov)))
- Vhv = (1 - HCT) * (BW * FVhv - FVhv / (FVar + FVve + FVpo + FVhv + FVkiv + FVrev + FVfov) * BW * Fblood * (1 - (FVar + FVve + FVpo + FVhv + FVkiv + FVrev + FVfov)))
- Vrev = BW * FVrev - FVrev / (FVar + FVve) * BW * Fblood * (1 - FVve - FVar)
- Vkiv = BW * FVkiv - FVkiv / (FVar + FVve) * BW * Fblood * (1 - FVve - FVar)
- Qgu = QC * FQgu
- Qki = QC * FQki
- Qh = QC * FQh
- Qha = Qh - Qgu - Qsp - Qpa
- Qlu = QC * FQlu
- Qsp = QC * FQsp
- Qpa = QC * FQpa
- Qre = QC * FQre
- Qpo = Qsp + Qpa + Qgu
- Qfo = QC * FQfo
- Vgu_tissue = Vgu * (1 - Fblood)
- Vgu_plasma = Vgu * Fblood * (1 - HCT)
- Vki_tissue = Vki * (1 - Fblood)
- Vki_plasma = Vki * Fblood * (1 - HCT)
- Vli_tissue = Vli * (1 - Fblood)
- Vli_plasma = Vli * Fblood * (1 - HCT)
- Vlu_tissue = Vlu * (1 - Fblood)
- Vlu_plasma = Vlu * Fblood * (1 - HCT)
- Vpa_tissue = Vpa * (1 - Fblood)
- Vpa_plasma = Vpa * Fblood * (1 - HCT)
- Vsp_tissue = Vsp * (1 - Fblood)
- Vsp_plasma = Vsp * Fblood * (1 - HCT)
- Vre_tissue = Vre * (1 - Fblood)
- Vre_plasma = Vre * Fblood * (1 - HCT)
- Vfo_tissue = Vfo * (1 - Fblood)
- Vfo_plasma = Vfo * Fblood * (1 - HCT)
- Ki_dxm = 0.693 / ti_dxm * 60
- Agu_plasma_dxm = Cgu_plasma_dxm * Vgu_plasma
- Xgu_plasma_dxm = Agu_plasma_dxm * Mr_dxm
- Mgu_plasma_dxm = Agu_plasma_dxm / Vgu_plasma * Mr_dxm
- Aki_plasma_dxm = Cki_plasma_dxm * Vki_plasma
- Xki_plasma_dxm = Aki_plasma_dxm * Mr_dxm
- Mki_plasma_dxm = Aki_plasma_dxm / Vki_plasma * Mr_dxm
- Ali_plasma_dxm = Cli_plasma_dxm * Vli_plasma
- Xli_plasma_dxm = Ali_plasma_dxm * Mr_dxm
- Mli_plasma_dxm = Ali_plasma_dxm / Vli_plasma * Mr_dxm
- Alu_plasma_dxm = Clu_plasma_dxm * Vlu_plasma
- Xlu_plasma_dxm = Alu_plasma_dxm * Mr_dxm
- Mlu_plasma_dxm = Alu_plasma_dxm / Vlu_plasma * Mr_dxm
- Apa_plasma_dxm = Cpa_plasma_dxm * Vpa_plasma
- Xpa_plasma_dxm = Apa_plasma_dxm * Mr_dxm
- Mpa_plasma_dxm = Apa_plasma_dxm / Vpa_plasma * Mr_dxm
- Asp_plasma_dxm = Csp_plasma_dxm * Vsp_plasma
- Xsp_plasma_dxm = Asp_plasma_dxm * Mr_dxm
- Msp_plasma_dxm = Asp_plasma_dxm / Vsp_plasma * Mr_dxm
- Are_plasma_dxm = Cre_plasma_dxm * Vre_plasma
- Xre_plasma_dxm = Are_plasma_dxm * Mr_dxm
- Mre_plasma_dxm = Are_plasma_dxm / Vre_plasma * Mr_dxm
- Afo_plasma_dxm = Cfo_plasma_dxm * Vfo_plasma
- Xfo_plasma_dxm = Afo_plasma_dxm * Mr_dxm
- Mfo_plasma_dxm = Afo_plasma_dxm / Vfo_plasma * Mr_dxm
- Aar_dxm = Car_dxm * Var
- Xar_dxm = Aar_dxm * Mr_dxm
- Mar_dxm = Aar_dxm / Var * Mr_dxm
- Ave_dxm = Cve_dxm * Vve
- Xve_dxm = Ave_dxm * Mr_dxm
- Mve_dxm = Ave_dxm / Vve * Mr_dxm
- Apo_dxm = Cpo_dxm * Vpo
- Xpo_dxm = Apo_dxm * Mr_dxm
- Mpo_dxm = Apo_dxm / Vpo * Mr_dxm
- Ahv_dxm = Chv_dxm * Vhv
- Xhv_dxm = Ahv_dxm * Mr_dxm
- Mhv_dxm = Ahv_dxm / Vhv * Mr_dxm
- Arev_dxm = Crev_dxm * Vrev
- Xrev_dxm = Arev_dxm * Mr_dxm
- Mrev_dxm = Arev_dxm / Vrev * Mr_dxm
- Akiv_dxm = Ckiv_dxm * Vkiv
- Xkiv_dxm = Akiv_dxm * Mr_dxm
- Mkiv_dxm = Akiv_dxm / Vkiv * Mr_dxm
- Afov_dxm = Cfov_dxm * Vfov
- Xfov_dxm = Afov_dxm * Mr_dxm
- Mfov_dxm = Afov_dxm / Vfov * Mr_dxm
- Xurine_dxm = Aurine_dxm * Mr_dxm
- Xfeces_dxm = Afeces_dxm * Mr_dxm
- Agu_plasma_dxo = Cgu_plasma_dxo * Vgu_plasma
- Xgu_plasma_dxo = Agu_plasma_dxo * Mr_dxo
- Mgu_plasma_dxo = Agu_plasma_dxo / Vgu_plasma * Mr_dxo
- Aki_plasma_dxo = Cki_plasma_dxo * Vki_plasma
- Xki_plasma_dxo = Aki_plasma_dxo * Mr_dxo
- Mki_plasma_dxo = Aki_plasma_dxo / Vki_plasma * Mr_dxo
- Ali_plasma_dxo = Cli_plasma_dxo * Vli_plasma
- Xli_plasma_dxo = Ali_plasma_dxo * Mr_dxo
- Mli_plasma_dxo = Ali_plasma_dxo / Vli_plasma * Mr_dxo
- Alu_plasma_dxo = Clu_plasma_dxo * Vlu_plasma
- Xlu_plasma_dxo = Alu_plasma_dxo * Mr_dxo
- Mlu_plasma_dxo = Alu_plasma_dxo / Vlu_plasma * Mr_dxo
- Apa_plasma_dxo = Cpa_plasma_dxo * Vpa_plasma
- Xpa_plasma_dxo = Apa_plasma_dxo * Mr_dxo
- Mpa_plasma_dxo = Apa_plasma_dxo / Vpa_plasma * Mr_dxo
- Asp_plasma_dxo = Csp_plasma_dxo * Vsp_plasma
- Xsp_plasma_dxo = Asp_plasma_dxo * Mr_dxo
- Msp_plasma_dxo = Asp_plasma_dxo / Vsp_plasma * Mr_dxo
- Are_plasma_dxo = Cre_plasma_dxo * Vre_plasma
- Xre_plasma_dxo = Are_plasma_dxo * Mr_dxo
- Mre_plasma_dxo = Are_plasma_dxo / Vre_plasma * Mr_dxo
- Afo_plasma_dxo = Cfo_plasma_dxo * Vfo_plasma
- Xfo_plasma_dxo = Afo_plasma_dxo * Mr_dxo
- Mfo_plasma_dxo = Afo_plasma_dxo / Vfo_plasma * Mr_dxo
- Aar_dxo = Car_dxo * Var
- Xar_dxo = Aar_dxo * Mr_dxo
- Mar_dxo = Aar_dxo / Var * Mr_dxo
- Ave_dxo = Cve_dxo * Vve
- Xve_dxo = Ave_dxo * Mr_dxo
- Mve_dxo = Ave_dxo / Vve * Mr_dxo
- Apo_dxo = Cpo_dxo * Vpo
- Xpo_dxo = Apo_dxo * Mr_dxo
- Mpo_dxo = Apo_dxo / Vpo * Mr_dxo
- Ahv_dxo = Chv_dxo * Vhv
- Xhv_dxo = Ahv_dxo * Mr_dxo
- Mhv_dxo = Ahv_dxo / Vhv * Mr_dxo
- Arev_dxo = Crev_dxo * Vrev
- Xrev_dxo = Arev_dxo * Mr_dxo
- Mrev_dxo = Arev_dxo / Vrev * Mr_dxo
- Akiv_dxo = Ckiv_dxo * Vkiv
- Xkiv_dxo = Akiv_dxo * Mr_dxo
- Mkiv_dxo = Akiv_dxo / Vkiv * Mr_dxo
- Afov_dxo = Cfov_dxo * Vfov
- Xfov_dxo = Afov_dxo * Mr_dxo
- Mfov_dxo = Afov_dxo / Vfov * Mr_dxo
- Xurine_dxo = Aurine_dxo * Mr_dxo
- Agu_plasma_dxo_glu = Cgu_plasma_dxo_glu * Vgu_plasma
- Xgu_plasma_dxo_glu = Agu_plasma_dxo_glu * Mr_dxo_glu
- Mgu_plasma_dxo_glu = Agu_plasma_dxo_glu / Vgu_plasma * Mr_dxo_glu
- Aki_plasma_dxo_glu = Cki_plasma_dxo_glu * Vki_plasma
- Xki_plasma_dxo_glu = Aki_plasma_dxo_glu * Mr_dxo_glu
- Mki_plasma_dxo_glu = Aki_plasma_dxo_glu / Vki_plasma * Mr_dxo_glu
- Ali_plasma_dxo_glu = Cli_plasma_dxo_glu * Vli_plasma
- Xli_plasma_dxo_glu = Ali_plasma_dxo_glu * Mr_dxo_glu
- Mli_plasma_dxo_glu = Ali_plasma_dxo_glu / Vli_plasma * Mr_dxo_glu
- Alu_plasma_dxo_glu = Clu_plasma_dxo_glu * Vlu_plasma
- Xlu_plasma_dxo_glu = Alu_plasma_dxo_glu * Mr_dxo_glu
- Mlu_plasma_dxo_glu = Alu_plasma_dxo_glu / Vlu_plasma * Mr_dxo_glu
- Apa_plasma_dxo_glu = Cpa_plasma_dxo_glu * Vpa_plasma
- Xpa_plasma_dxo_glu = Apa_plasma_dxo_glu * Mr_dxo_glu
- Mpa_plasma_dxo_glu = Apa_plasma_dxo_glu / Vpa_plasma * Mr_dxo_glu
- Asp_plasma_dxo_glu = Csp_plasma_dxo_glu * Vsp_plasma
- Xsp_plasma_dxo_glu = Asp_plasma_dxo_glu * Mr_dxo_glu
- Msp_plasma_dxo_glu = Asp_plasma_dxo_glu / Vsp_plasma * Mr_dxo_glu
- Are_plasma_dxo_glu = Cre_plasma_dxo_glu * Vre_plasma
- Xre_plasma_dxo_glu = Are_plasma_dxo_glu * Mr_dxo_glu
- Mre_plasma_dxo_glu = Are_plasma_dxo_glu / Vre_plasma * Mr_dxo_glu
- Afo_plasma_dxo_glu = Cfo_plasma_dxo_glu * Vfo_plasma
- Xfo_plasma_dxo_glu = Afo_plasma_dxo_glu * Mr_dxo_glu
- Mfo_plasma_dxo_glu = Afo_plasma_dxo_glu / Vfo_plasma * Mr_dxo_glu
- Aar_dxo_glu = Car_dxo_glu * Var
- Xar_dxo_glu = Aar_dxo_glu * Mr_dxo_glu
- Mar_dxo_glu = Aar_dxo_glu / Var * Mr_dxo_glu
- Ave_dxo_glu = Cve_dxo_glu * Vve
- Xve_dxo_glu = Ave_dxo_glu * Mr_dxo_glu
- Mve_dxo_glu = Ave_dxo_glu / Vve * Mr_dxo_glu
- Apo_dxo_glu = Cpo_dxo_glu * Vpo
- Xpo_dxo_glu = Apo_dxo_glu * Mr_dxo_glu
- Mpo_dxo_glu = Apo_dxo_glu / Vpo * Mr_dxo_glu
- Ahv_dxo_glu = Chv_dxo_glu * Vhv
- Xhv_dxo_glu = Ahv_dxo_glu * Mr_dxo_glu
- Mhv_dxo_glu = Ahv_dxo_glu / Vhv * Mr_dxo_glu
- Arev_dxo_glu = Crev_dxo_glu * Vrev
- Xrev_dxo_glu = Arev_dxo_glu * Mr_dxo_glu
- Mrev_dxo_glu = Arev_dxo_glu / Vrev * Mr_dxo_glu
- Akiv_dxo_glu = Ckiv_dxo_glu * Vkiv
- Xkiv_dxo_glu = Akiv_dxo_glu * Mr_dxo_glu
- Mkiv_dxo_glu = Akiv_dxo_glu / Vkiv * Mr_dxo_glu
- Afov_dxo_glu = Cfov_dxo_glu * Vfov
- Xfov_dxo_glu = Afov_dxo_glu * Mr_dxo_glu
- Mfov_dxo_glu = Afov_dxo_glu / Vfov * Mr_dxo_glu
- Xurine_dxo_glu = Aurine_dxo_glu * Mr_dxo_glu
- d(PODOSE_dxm)/dt = (-dissolution_dxm) * Mr_dxm
- d(IVDOSE_dxm)/dt = (-iv_dxm) * Mr_dxm + Ri_dxm
- d(cum_dose_dxm)/dt = Ri_dxm
- LI__cyp2d6_activity1 = {LI__cyp2d6_ac / 2 if LI__cyp2d6_allele1 = -1; LI__cyp2d6_a0 if LI__cyp2d6_allele1 = 0; LI__cyp2d6_a1 if LI__cyp2d6_allele1 = 1; LI__cyp2d6_a2 if LI__cyp2d6_allele1 = 2; LI__cyp2d6_a3 if LI__cyp2d6_allele1 = 3; LI__cyp2d6_a4 if LI__cyp2d6_allele1 = 4; LI__cyp2d6_a5 if LI__cyp2d6_allele1 = 5; LI__cyp2d6_a6 if LI__cyp2d6_allele1 = 6; LI__cyp2d6_a7 if LI__cyp2d6_allele1 = 7; LI__cyp2d6_a8 if LI__cyp2d6_allele1 = 8; LI__cyp2d6_a9 if LI__cyp2d6_allele1 = 9; LI__cyp2d6_a10 if LI__cyp2d6_allele1 = 10; LI__cyp2d6_a11 if LI__cyp2d6_allele1 = 11; LI__cyp2d6_a12 if LI__cyp2d6_allele1 = 12; LI__cyp2d6_a13 if LI__cyp2d6_allele1 = 13; LI__cyp2d6_a14 if LI__cyp2d6_allele1 = 14; LI__cyp2d6_a15 if LI__cyp2d6_allele1 = 15; LI__cyp2d6_a16 if LI__cyp2d6_allele1 = 16; LI__cyp2d6_a17 if LI__cyp2d6_allele1 = 17; LI__cyp2d6_a18 if LI__cyp2d6_allele1 = 18; LI__cyp2d6_a19 if LI__cyp2d6_allele1 = 19; LI__cyp2d6_a20 if LI__cyp2d6_allele1 = 20; LI__cyp2d6_a21 if LI__cyp2d6_allele1 = 21; LI__cyp2d6_a22 if LI__cyp2d6_allele1 = 22; LI__cyp2d6_a23 if LI__cyp2d6_allele1 = 23; LI__cyp2d6_a24 if LI__cyp2d6_allele1 = 24; LI__cyp2d6_a25 if LI__cyp2d6_allele1 = 25; LI__cyp2d6_a26 if LI__cyp2d6_allele1 = 26; LI__cyp2d6_a27 if LI__cyp2d6_allele1 = 27; LI__cyp2d6_a28 if LI__cyp2d6_allele1 = 28; LI__cyp2d6_a29 if LI__cyp2d6_allele1 = 29; LI__cyp2d6_a30 if LI__cyp2d6_allele1 = 30; LI__cyp2d6_a31 if LI__cyp2d6_allele1 = 31; LI__cyp2d6_a32 if LI__cyp2d6_allele1 = 32; LI__cyp2d6_a33 if LI__cyp2d6_allele1 = 33; LI__cyp2d6_a34 if LI__cyp2d6_allele1 = 34; LI__cyp2d6_a35 if LI__cyp2d6_allele1 = 35; LI__cyp2d6_a36 if LI__cyp2d6_allele1 = 36; LI__cyp2d6_a37 if LI__cyp2d6_allele1 = 37; LI__cyp2d6_a38 if LI__cyp2d6_allele1 = 38; LI__cyp2d6_a39 if LI__cyp2d6_allele1 = 39; LI__cyp2d6_a40 if LI__cyp2d6_allele1 = 40; LI__cyp2d6_a41 if LI__cyp2d6_allele1 = 41; LI__cyp2d6_a42 if LI__cyp2d6_allele1 = 42; LI__cyp2d6_a43 if LI__cyp2d6_allele1 = 43; LI__cyp2d6_a44 if LI__cyp2d6_allele1 = 44; LI__cyp2d6_a45 if LI__cyp2d6_allele1 = 45; LI__cyp2d6_a46 if LI__cyp2d6_allele1 = 46; LI__cyp2d6_a47 if LI__cyp2d6_allele1 = 47; LI__cyp2d6_a48 if LI__cyp2d6_allele1 = 48; LI__cyp2d6_a49 if LI__cyp2d6_allele1 = 49; LI__cyp2d6_a50 if LI__cyp2d6_allele1 = 50; LI__cyp2d6_a51 if LI__cyp2d6_allele1 = 51; LI__cyp2d6_a52 if LI__cyp2d6_allele1 = 52; LI__cyp2d6_a53 if LI__cyp2d6_allele1 = 53; LI__cyp2d6_a54 if LI__cyp2d6_allele1 = 54; LI__cyp2d6_a55 if LI__cyp2d6_allele1 = 55; LI__cyp2d6_a56 if LI__cyp2d6_allele1 = 56; LI__cyp2d6_a57 if LI__cyp2d6_allele1 = 57; LI__cyp2d6_a58 if LI__cyp2d6_allele1 = 58; LI__cyp2d6_a59 if LI__cyp2d6_allele1 = 59; LI__cyp2d6_a60 if LI__cyp2d6_allele1 = 60; LI__cyp2d6_a61 if LI__cyp2d6_allele1 = 61; LI__cyp2d6_a62 if LI__cyp2d6_allele1 = 62; LI__cyp2d6_a63 if LI__cyp2d6_allele1 = 63; LI__cyp2d6_a64 if LI__cyp2d6_allele1 = 64; LI__cyp2d6_a65 if LI__cyp2d6_allele1 = 65; LI__cyp2d6_a66 if LI__cyp2d6_allele1 = 66; LI__cyp2d6_a67 if LI__cyp2d6_allele1 = 67; LI__cyp2d6_a68 if LI__cyp2d6_allele1 = 68; LI__cyp2d6_a69 if LI__cyp2d6_allele1 = 69; LI__cyp2d6_a70 if LI__cyp2d6_allele1 = 70; LI__cyp2d6_a71 if LI__cyp2d6_allele1 = 71; LI__cyp2d6_a72 if LI__cyp2d6_allele1 = 72; LI__cyp2d6_a73 if LI__cyp2d6_allele1 = 73; LI__cyp2d6_a74 if LI__cyp2d6_allele1 = 74; LI__cyp2d6_a75 if LI__cyp2d6_allele1 = 75; LI__cyp2d6_a76 if LI__cyp2d6_allele1 = 76; LI__cyp2d6_a77 if LI__cyp2d6_allele1 = 77; LI__cyp2d6_a78 if LI__cyp2d6_allele1 = 78; LI__cyp2d6_a79 if LI__cyp2d6_allele1 = 79; LI__cyp2d6_a80 if LI__cyp2d6_allele1 = 80; LI__cyp2d6_a81 if LI__cyp2d6_allele1 = 81; LI__cyp2d6_a82 if LI__cyp2d6_allele1 = 82; LI__cyp2d6_a83 if LI__cyp2d6_allele1 = 83; LI__cyp2d6_a84 if LI__cyp2d6_allele1 = 84; otherwise LI__cyp2d6_ac / 2}
- LI__cyp2d6_activity2 = {LI__cyp2d6_ac / 2 if LI__cyp2d6_allele2 = -1; LI__cyp2d6_a0 if LI__cyp2d6_allele2 = 0; LI__cyp2d6_a1 if LI__cyp2d6_allele2 = 1; LI__cyp2d6_a2 if LI__cyp2d6_allele2 = 2; LI__cyp2d6_a3 if LI__cyp2d6_allele2 = 3; LI__cyp2d6_a4 if LI__cyp2d6_allele2 = 4; LI__cyp2d6_a5 if LI__cyp2d6_allele2 = 5; LI__cyp2d6_a6 if LI__cyp2d6_allele2 = 6; LI__cyp2d6_a7 if LI__cyp2d6_allele2 = 7; LI__cyp2d6_a8 if LI__cyp2d6_allele2 = 8; LI__cyp2d6_a9 if LI__cyp2d6_allele2 = 9; LI__cyp2d6_a10 if LI__cyp2d6_allele2 = 10; LI__cyp2d6_a11 if LI__cyp2d6_allele2 = 11; LI__cyp2d6_a12 if LI__cyp2d6_allele2 = 12; LI__cyp2d6_a13 if LI__cyp2d6_allele2 = 13; LI__cyp2d6_a14 if LI__cyp2d6_allele2 = 14; LI__cyp2d6_a15 if LI__cyp2d6_allele2 = 15; LI__cyp2d6_a16 if LI__cyp2d6_allele2 = 16; LI__cyp2d6_a17 if LI__cyp2d6_allele2 = 17; LI__cyp2d6_a18 if LI__cyp2d6_allele2 = 18; LI__cyp2d6_a19 if LI__cyp2d6_allele2 = 19; LI__cyp2d6_a20 if LI__cyp2d6_allele2 = 20; LI__cyp2d6_a21 if LI__cyp2d6_allele2 = 21; LI__cyp2d6_a22 if LI__cyp2d6_allele2 = 22; LI__cyp2d6_a23 if LI__cyp2d6_allele2 = 23; LI__cyp2d6_a24 if LI__cyp2d6_allele2 = 24; LI__cyp2d6_a25 if LI__cyp2d6_allele2 = 25; LI__cyp2d6_a26 if LI__cyp2d6_allele2 = 26; LI__cyp2d6_a27 if LI__cyp2d6_allele2 = 27; LI__cyp2d6_a28 if LI__cyp2d6_allele2 = 28; LI__cyp2d6_a29 if LI__cyp2d6_allele2 = 29; LI__cyp2d6_a30 if LI__cyp2d6_allele2 = 30; LI__cyp2d6_a31 if LI__cyp2d6_allele2 = 31; LI__cyp2d6_a32 if LI__cyp2d6_allele2 = 32; LI__cyp2d6_a33 if LI__cyp2d6_allele2 = 33; LI__cyp2d6_a34 if LI__cyp2d6_allele2 = 34; LI__cyp2d6_a35 if LI__cyp2d6_allele2 = 35; LI__cyp2d6_a36 if LI__cyp2d6_allele2 = 36; LI__cyp2d6_a37 if LI__cyp2d6_allele2 = 37; LI__cyp2d6_a38 if LI__cyp2d6_allele2 = 38; LI__cyp2d6_a39 if LI__cyp2d6_allele2 = 39; LI__cyp2d6_a40 if LI__cyp2d6_allele2 = 40; LI__cyp2d6_a41 if LI__cyp2d6_allele2 = 41; LI__cyp2d6_a42 if LI__cyp2d6_allele2 = 42; LI__cyp2d6_a43 if LI__cyp2d6_allele2 = 43; LI__cyp2d6_a44 if LI__cyp2d6_allele2 = 44; LI__cyp2d6_a45 if LI__cyp2d6_allele2 = 45; LI__cyp2d6_a46 if LI__cyp2d6_allele2 = 46; LI__cyp2d6_a47 if LI__cyp2d6_allele2 = 47; LI__cyp2d6_a48 if LI__cyp2d6_allele2 = 48; LI__cyp2d6_a49 if LI__cyp2d6_allele2 = 49; LI__cyp2d6_a50 if LI__cyp2d6_allele2 = 50; LI__cyp2d6_a51 if LI__cyp2d6_allele2 = 51; LI__cyp2d6_a52 if LI__cyp2d6_allele2 = 52; LI__cyp2d6_a53 if LI__cyp2d6_allele2 = 53; LI__cyp2d6_a54 if LI__cyp2d6_allele2 = 54; LI__cyp2d6_a55 if LI__cyp2d6_allele2 = 55; LI__cyp2d6_a56 if LI__cyp2d6_allele2 = 56; LI__cyp2d6_a57 if LI__cyp2d6_allele2 = 57; LI__cyp2d6_a58 if LI__cyp2d6_allele2 = 58; LI__cyp2d6_a59 if LI__cyp2d6_allele2 = 59; LI__cyp2d6_a60 if LI__cyp2d6_allele2 = 60; LI__cyp2d6_a61 if LI__cyp2d6_allele2 = 61; LI__cyp2d6_a62 if LI__cyp2d6_allele2 = 62; LI__cyp2d6_a63 if LI__cyp2d6_allele2 = 63; LI__cyp2d6_a64 if LI__cyp2d6_allele2 = 64; LI__cyp2d6_a65 if LI__cyp2d6_allele2 = 65; LI__cyp2d6_a66 if LI__cyp2d6_allele2 = 66; LI__cyp2d6_a67 if LI__cyp2d6_allele2 = 67; LI__cyp2d6_a68 if LI__cyp2d6_allele2 = 68; LI__cyp2d6_a69 if LI__cyp2d6_allele2 = 69; LI__cyp2d6_a70 if LI__cyp2d6_allele2 = 70; LI__cyp2d6_a71 if LI__cyp2d6_allele2 = 71; LI__cyp2d6_a72 if LI__cyp2d6_allele2 = 72; LI__cyp2d6_a73 if LI__cyp2d6_allele2 = 73; LI__cyp2d6_a74 if LI__cyp2d6_allele2 = 74; LI__cyp2d6_a75 if LI__cyp2d6_allele2 = 75; LI__cyp2d6_a76 if LI__cyp2d6_allele2 = 76; LI__cyp2d6_a77 if LI__cyp2d6_allele2 = 77; LI__cyp2d6_a78 if LI__cyp2d6_allele2 = 78; LI__cyp2d6_a79 if LI__cyp2d6_allele2 = 79; LI__cyp2d6_a80 if LI__cyp2d6_allele2 = 80; LI__cyp2d6_a81 if LI__cyp2d6_allele2 = 81; LI__cyp2d6_a82 if LI__cyp2d6_allele2 = 82; LI__cyp2d6_a83 if LI__cyp2d6_allele2 = 83; LI__cyp2d6_a84 if LI__cyp2d6_allele2 = 84; otherwise LI__cyp2d6_ac / 2}
- LI__cyp2d6_activity = LI__cyp2d6_activity1 + LI__cyp2d6_activity2
- GU__absorption = Vgu_tissue * GU__Ka_abs_dxm / 60 * Cgulumen_dxm

Parameters
BW (body weight [kg]) = 75 kg; HEIGHT (height [cm]) = 170 cm; HR (heart rate [1/min]) = 70 1/min; HRrest (heart rate (resting) [1/min]) = 70 1/min; COBW (cardiac output per bodyweight [ml/s/kg]) = 1.548 ml/s/kg; COHRI (increase of cardiac output per heartbeat [ml/min*min]) = 150 ml; Fblood (blood fraction of organ volume) = 0.02; HCT (hematocrit) = 0.51; Kp_fo_dxm (tissue/plasma partition coefficient dxm forearm) = 10; f_shunting_forearm (shunting in forearm) = 0.279518; FVgu (gut fractional tissue volume) = 0.0171 l/kg; FVki (kidney fractional tissue volume) = 0.0044 l/kg
FVli (liver fractional tissue volume) = 0.021 l/kg; FVlu (lung fractional tissue volume) = 0.0076 l/kg; FVsp (spleen fractional tissue volume) = 0.0026 l/kg; FVpa (pancreas fractional tissue volume) = 0.01 l/kg; FVfo (liver fractional tissue volume) = 0.00482857 l/kg; FVve (venous fractional tissue volume) = 0.0514 l/kg; FVar (arterial fractional tissue volume) = 0.0257 l/kg; FVpo (portal fractional tissue volume) = 0.001 l/kg; FVhv (hepatic venous fractional tissue volume) = 0.001 l/kg; FVrev (rest venous fractional tissue volume) = 0.001 l/kg; FVkiv (kidney venous fractional tissue volume) = 0.001 l/kg; FVfov (fore arm venous fractional tissue volume) = 0.001 l/kg
FQgu (gut fractional tissue blood flow) = 0.146; FQki (kidney fractional tissue blood flow) = 0.19; FQh (hepatic (venous side) fractional tissue blood flow) = 0.215; FQlu (lung fractional tissue blood flow) = 1; FQsp (spleen fractional tissue blood flow) = 0.017; FQfo (fore arm fractional tissue blood flow) = 0.0146154; FQpa (pancreas fractional tissue blood flow) = 0.017; conversion_min_per_day (Conversion factor min to hours) = 1440 min/day; Mr_dxm (Molecular weight dxm [g/mole]) = 271.404 g/mole; ftissue_dxm (Vmax tissue distribution dxm) = 1000 litre/min; Kp_dxm (tissue/plasma partition coefficient dxm) = 8.73461; IVDOSE_dxm (IV bolus dose dxm [mg]) = 0 mg
ti_dxm (injection time dxm [s]) = 10 second; Ri_dxm (Ri [mg/min] rate of infusion dxm) = 0 mg/min; cum_dose_dxm (Cumulative dose due to infusion dxm) = 0 mg; PODOSE_dxm (oral dose dxm [mg]) = 0 mg; Ka_dis_dxm (Ka_dis [1/hr] dissolution dxm) = 0.0217391 1/hr; Mr_dxo (Molecular weight dxo [g/mole]) = 257.371 g/mole; ftissue_dxo (Vmax tissue distribution dxo) = 100 litre/min; Kp_dxo (tissue/plasma partition coefficient dxo) = 4; Mr_dxo_glu (Molecular weight dxo_glu [g/mole]) = 433.495 g/mole; ftissue_dxo_glu (Vmax tissue distribution dxo_glu) = 3 litre/min; Kp_dxo_glu (tissue/plasma partition coefficient dxo_glu) = 0.08; KI__DXMEX_k (DXM urinary excretion rate) = 0.017 1/min
KI__DXOEX_k (DXO urinary excretion rate) = 0.3 1/min; KI__DXOGLUEX_k (DXO glucuronide urinary excretion rate) = 10 1/min; LI__cyp2d6_a0 (*1 activity) = 1; LI__cyp2d6_a1 (*10 activity) = 0.25; LI__cyp2d6_a2 (*100 activity) = 0; LI__cyp2d6_a3 (*101 activity) = 0; LI__cyp2d6_a4 (*10x2 activity) = 0.5; LI__cyp2d6_a5 (*11 activity) = 0; LI__cyp2d6_a6 (*114 activity) = 0; LI__cyp2d6_a7 (*12 activity) = 0; LI__cyp2d6_a8 (*120 activity) = 0; LI__cyp2d6_a9 (*124 activity) = 0
LI__cyp2d6_a10 (*129 activity) = 0; LI__cyp2d6_a11 (*13 activity) = 0; LI__cyp2d6_a12 (*14 activity) = 0.5; LI__cyp2d6_a13 (*15 activity) = 0; LI__cyp2d6_a14 (*17 activity) = 0.5; LI__cyp2d6_a15 (*17x2 activity) = 1; LI__cyp2d6_a16 (*18 activity) = 0; LI__cyp2d6_a17 (*19 activity) = 0; LI__cyp2d6_a18 (*1x2 activity) = 2; LI__cyp2d6_a19 (*1x3 activity) = 3; LI__cyp2d6_a20 (*1x4 activity) = 4; LI__cyp2d6_a21 (*1x5 activity) = 5
LI__cyp2d6_a22 (*1x6 activity) = 6; LI__cyp2d6_a23 (*2 activity) = 1; LI__cyp2d6_a24 (*20 activity) = 0; LI__cyp2d6_a25 (*21 activity) = 0; LI__cyp2d6_a26 (*27 activity) = 1; LI__cyp2d6_a27 (*29 activity) = 0.5; LI__cyp2d6_a28 (*29x2 activity) = 1; LI__cyp2d6_a29 (*2x2 activity) = 2; LI__cyp2d6_a30 (*2x3 activity) = 3; LI__cyp2d6_a31 (*2x4 activity) = 4; LI__cyp2d6_a32 (*2x5 activity) = 5; LI__cyp2d6_a33 (*2x6 activity) = 6
LI__cyp2d6_a34 (*3 activity) = 0; LI__cyp2d6_a35 (*31 activity) = 0; LI__cyp2d6_a36 (*33 activity) = 1; LI__cyp2d6_a37 (*34 activity) = 1; LI__cyp2d6_a38 (*35 activity) = 1; LI__cyp2d6_a39 (*35x2 activity) = 2; LI__cyp2d6_a40 (*36 activity) = 0; LI__cyp2d6_a41 (*36x2 activity) = 0; LI__cyp2d6_a42 (*38 activity) = 0; LI__cyp2d6_a43 (*39 activity) = 1; LI__cyp2d6_a44 (*3x2 activity) = 0; LI__cyp2d6_a45 (*4 activity) = 0
LI__cyp2d6_a46 (*40 activity) = 0; LI__cyp2d6_a47 (*41 activity) = 0.5; LI__cyp2d6_a48 (*41x2 activity) = 1; LI__cyp2d6_a49 (*41x3 activity) = 1.5; LI__cyp2d6_a50 (*42 activity) = 0; LI__cyp2d6_a51 (*44 activity) = 0; LI__cyp2d6_a52 (*45 activity) = 1; LI__cyp2d6_a53 (*45x2 activity) = 2; LI__cyp2d6_a54 (*46 activity) = 1; LI__cyp2d6_a55 (*47 activity) = 0; LI__cyp2d6_a56 (*48 activity) = 1; LI__cyp2d6_a57 (*49 activity) = 0.5
LI__cyp2d6_a58 (*4x2 activity) = 0; LI__cyp2d6_a59 (*4x3 activity) = 0; LI__cyp2d6_a60 (*4x4 activity) = 0; LI__cyp2d6_a61 (*4x5 activity) = 0; LI__cyp2d6_a62 (*5 activity) = 0; LI__cyp2d6_a63 (*50 activity) = 0.5; LI__cyp2d6_a64 (*51 activity) = 0; LI__cyp2d6_a65 (*53 activity) = 1; LI__cyp2d6_a66 (*54 activity) = 0.5; LI__cyp2d6_a67 (*55 activity) = 0.5; LI__cyp2d6_a68 (*56 activity) = 0; LI__cyp2d6_a69 (*57 activity) = 0
LI__cyp2d6_a70 (*59 activity) = 0.5; LI__cyp2d6_a71 (*6 activity) = 0; LI__cyp2d6_a72 (*60 activity) = 0; LI__cyp2d6_a73 (*62 activity) = 0; LI__cyp2d6_a74 (*68 activity) = 0; LI__cyp2d6_a75 (*69 activity) = 0; LI__cyp2d6_a76 (*6x2 activity) = 0; LI__cyp2d6_a77 (*7 activity) = 0; LI__cyp2d6_a78 (*8 activity) = 0; LI__cyp2d6_a79 (*81 activity) = 0; LI__cyp2d6_a80 (*9 activity) = 0.5; LI__cyp2d6_a81 (*92 activity) = 0
LI__cyp2d6_a82 (*96 activity) = 0; LI__cyp2d6_a83 (*99 activity) = 0; LI__cyp2d6_a84 (*9x2 activity) = 1; LI__cyp2d6_ac (custom allele activity) = 1; LI__cyp2d6_allele1 (allele 1) = 0; LI__cyp2d6_allele2 (allele 2) = 0; LI___activity_score (activity helper parameter); LI__DXMCYP2D6_Vmax (DXM CYP2D6 Vmax) = 0.003 mmole/min/liter; LI__DXMCYP2D6_Km (DXM CYP2D6 Km) = 0.0079 mmole/liter; LI__DXMCYP2D6_Ki_qui (DXM CYP2D6 Ki quinidine) = 1e-06 mmole/liter; LI__f_DXMCYP2D6_Km (A factor used to scan DXMCYP2D6_Km (for induction and inhibition)) = 1; LI__lambda_1 (Km value of the scaled first eigenvector of (Vmax, Km) in log space. Determies how much Km should be scaled if Vmax is scaled. In this model, Vmax is scaled by the activity score. The value was calculated based on Storelli2019 and Yang2012.) = -0.4
LI__DXMCYP3A4_Vmax (Vmax of minor CYP pathway for DXO formation) = 0.0004 mmole/min/liter; LI__DXMCYP3A4_Km (Km of minor CYP pathway for DXO formation) = 0.157 mmole/liter; LI__f_DXMCYP3A4_Km (A factor used to scan DXMCYP3A4_Km (for induction and inhibition)) = 1; LI__DXOUGT_Vmax (DXO UGT Vmax) = 0.895285 mmole/min/liter; LI__DXOUGT_Km (Km of for glucurination.) = 0.69 mmole/liter; GU__F_dxm (fraction absorbed dextromethorphan) = 0.55; GU__Ka_abs_dxm (Ka_abs [1/hr] absorption dextromethorphan) = 3.42854 1/hr; GU__DXMCYP3A4_activity (DXMCYP3A4 activity) = 1; GU__DXMCYP3A4_Vmax (DXM CYP3A4 Vmax) = 0.0002 mmole/min/liter; GU__DXMCYP3A4_Km (DXM CYP3A4 Km) = 0.7 mmole/liter